Alternative pathways for induction of T-cell-independent and T-cell-dependent IFNG synthesis
Regulation and Function of T-Cell-Mediated Immunity during Toxoplasma gondii Infection. Eric Y. Denkers, et al. Clin Microbiol Rev. 1998 Oct;11(4):569-588. PMC88897, F4

Alternative pathways for induction of T-cell-independent and T-cell-dependent IFN-γ synthesis. (A) The T-cell-independent pathway is driven largely by IL-12, as well as TNF-α, IL-1β, and IL-15. These proinflammatory cytokines induce NK cell production of IFN-γ, which can promote macrophage activation and acquisition of microbiostatic activity, as well as Th1-cell differentiation. (B) Presentation of parasite peptide by a professional Ag-presenting cell (APC) such as a macrophage or dendritic cell to a Thp cell. This results in Th1 differentiation in the presence of T-cell-derived IL-2 and IL-12 produced by the Ag-presenting cell. (C) A less well-characterized but potentially very important pathway of early IFN-γ production, in which T. gondii is able to directly activate T cells in a manner that does not require IL-12.
